Disease: Autoimmune hemolytic anemia
KEGG disease H01585
Category: Hematologic disease

Autoimmune hemolytic anemia (AIHA) is a relatively uncommon disorder caused by the increased destruction of red blood cells (RBCs) by anti-RBC autoantibodies with or without complement activation. AIHAs can be distinguished on the basis of the autoantibody Ig class and thermal characteristics, i.e. the optimal temperature of reaction with autologous erythrocytes, in warm (wAIHA), cold (cold agglutinin disease; CAD), and mixed forms, although atypical cases of difficult diagnostic classification are reported with increasing frequency. Moreover, AIHAs are classified in primary (idiopathic), in which hemolysis dominates the clinical picture in the absence of any other coexisting disorder, and in secondary forms, accompanying and complicating an underlying disease. AIHA may develop gradually, or have a fulminant onset with life-threatening anemia. The diagnosis is usually simple, based on the presence of hemolytic anemia and serological evidence of anti-erythrocyte antibodies, detectable by the direct antiglobulin test (DAT).

[Drugs]
* Triamcinolone acetonide
* Dexamethasone
* Dexamethasone sodium phosphate
* Hydrocortisone
* Hydrocortisone sodium succinate
* Prednisolone
* Prednisolone sodium phosphate
* Prednisone
* Methylprednisolone
* Methylprednisolone sodium succinate
* Methylprednisolone acetate
* Cortisone acetate
* Sutimlimab

[Classification]
* Human diseases in ICD-11 classification > 03 Diseases of the blood or blood-forming organs > Anaemias or other erythrocyte disorders > Haemolytic anaemias > Acquired haemolytic anaemia > 3A20  Acquired haemolytic anaemia, immune

[Cross-references]
* ICD-11: 3A20
* ICD-10: D59.0 D59.1
* MeSH: D000744

[References]
* Barcellini W. New Insights in the Pathogenesis of Autoimmune Hemolytic Anemia. Transfus Med Hemother 42:287-93 (2015) doi:10.1159/000439002
* Zanella A and Barcellini W. Treatment of autoimmune hemolytic anemias. Haematologica 99:1547-54 (2014) doi:10.3324/haematol.2014.114561
